Compound: Guattegaumerine
KEGG compound C06511
Also called: N,N'-Dimethyllindoldhamine

Properties:
- Formula: C36H40N2O6
- Exact mass: 596.2886
- Mol weight: 596.71

Reactions:
- 2 (R)-N-Methylcoclaurine + [Reduced NADPH---hemoprotein reductase] + Oxygen <=> Guattegaumerine + [Oxidized NADPH---hemoprotein reductase] + 2 H2O (R05215, EC 1.14.19.66)

Pathways:
- Isoquinoline alkaloid biosynthesis (map00950)

Classification:
- Phytochemical compounds > Alkaloids > Alkaloids derived from tyrosine > Isoquinoline alkaloids

Cross-references:
- CAS: 21446-35-5
- PubChem: 8742
- ChEBI: 5568
- KNApSAcK: C00025616
- J-GLOBAL: J2.403.102K
